Serpinb2: innate immunity interactions
Curated in InnateDB. Organism: Mus musculus.

- Cebpb interacts with Serpinb2 (physical association; Serpinb2 dna). electrophoretic mobility supershift assay, macrophage, ascites, PMID 23472114
- Serpinb2 interacts with Cebpd (physical association; Serpinb2 dna). chromatin immunoprecipitation array, macrophage, bone marrow, PMID 19270711